MNXR191838: inositol 2-dehydrogenase

Reaction: NADH (MNXM10) + D-gluconate (MNXM341) = alpha-D-glucose (MNXM1105027) + NAD(+) (MNXM8)
Not balanced or not checked.
Compounds:
- NADH (MNXM10; chebi:57945), C21H27N7O14P2, charge -2, SMILES NC(=O)C1=CN([C@@H]2O[C@H](COP(=O)([O-])OP(=O)([O-])OC[C@H]3O[C@@H](N4C=NC5=C4N=CN=C5N)[C@H](O)[C@@H]3O)[C@@H](O)[C@H]2O)C=CC1
- D-gluconate (MNXM341; chebi:18391), C6H11O7, charge -1, SMILES O=C([O-])[C@H](O)[C@@H](O)[C@H](O)[C@H](O)CO
- alpha-D-glucose (MNXM1105027; chebi:17925), C6H12O6, charge 0, SMILES OC[C@H]1O[C@H](O)[C@H](O)[C@@H](O)[C@@H]1O
- NAD(+) (MNXM8; chebi:57540), C21H26N7O14P2, charge -1, SMILES NC(=O)C1=CC=C[N+]([C@@H]2O[C@H](COP(=O)([O-])OP(=O)([O-])OC[C@H]3O[C@@H](N4C=NC5=C4N=CN=C5N)[C@H](O)[C@@H]3O)[C@@H](O)[C@H]2O)=C1
EC numbers: 1.1.1.18 (inositol 2-dehydrogenase)

The same reaction in each source database:
- SABIO-RK 14823: NAD+ + alpha-D-Glucose = NADH + H+ + D-Gluconate
